MNXR115215: citrate lyase holo-[acyl-carrier protein] synthase

Reaction: an apo [citrate-lyase acyl-carrier protein] + 2'-(5''-triphospho-alpha-D-ribosyl)-3'-dephospho-CoA = diphosphate + O-[2'-(5-phosphoribosyl)-3'-dephospho-CoA]-L-serine residue
Mass and charge balanced.
Compounds:
- an apo [citrate-lyase acyl-carrier protein] (MNXM10726; metacycM:APO-CITRATE-LYASE), C3H5NO2*2, charge 0, SMILES [*]N[C@@H](CO)C([*])=O
- 2'-(5''-triphospho-alpha-D-ribosyl)-3'-dephospho-CoA (MNXM733374; chebi:61378), C26H40N7O26P5S, charge -6, SMILES CC(C)(COP(=O)([O-])OP(=O)([O-])OC[C@H]1O[C@@H](N2C=NC3=C2N=CN=C3N)[C@H](O[C@H]2O[C@H](COP(=O)([O-])OP(=O)([O-])OP(=O)([O-])[O-])[C@@H](O)[C@H]2O)[C@@H]1O)[C@@H](O)C(=O)NCCC(=O)NCCS
- diphosphate (MNXM11; chebi:33019), HO7P2, charge -3, SMILES [H]OP(=O)([O-])OP(=O)([O-])[O-]
- O-[2'-(5-phosphoribosyl)-3'-dephospho-CoA]-L-serine residue (MNXM728735; chebi:82683), C29H44N8O21P3S*2, charge -3, SMILES [*]N[C@@H](COP(=O)([O-])OC[C@H]1O[C@H](O[C@@H]2[C@H](O)[C@@H](COP(=O)([O-])OP(=O)([O-])OCC(C)(C)[C@@H](O)C(=O)NCCC(=O)NCCS)O[C@H]2N2C=NC3=C2N=CN=C3N)[C@H](O)[C@@H]1O)C([*])=O
EC numbers: 2.7.7.61 (citrate lyase holo-[acyl-carrier protein] synthase)

The same reaction in each source database:
- MetaCyc 2.7.7.61-RXN: 2'-(5''-triphospho-alpha-D-ribosyl)-3'-dephospho-CoA + an apo [citrate-lyase acyl-carrier protein] => a holo [citrate lyase acyl-carrier protein] + diphosphate
